evodiamine (part 1 of 2)
Homo sapiens, Comparative Toxicogenomics Database, MeSH C049639

Evodiamine results in increased expression of mRNA:
- ACTG1, AXL, CASP3, CSNK1D, FAT1, FGF1, GPC5, LATS1, PALS1, MST1, POTEF, SAV1, SCRIB, TAOK1, TEAD1, TGFB1, YWHAQ, YWHAZ, ZDHHC18 (PMID 32057900)
- BDNF, CCND1, EPHA2, HSP90AA1, HSP90AB1, MET, MYC, TGFA, THBS1, TRPV1, VEGFA, YWHAG (PMID 38878560)
- FGFR3, FZD9, GLI1, HES5, NANOG, SMO, TWIST2 (PMID 31835579)
- BAX, BECN1, CASP8, PTEN (PMID 34824590)
- CYP1B1 (PMID 34955744)

Evodiamine results in decreased expression of mRNA:
- ACTB, AMOT, BIRC5, CCNE2, DIAPH2, FJX1, MEIS1, MYC, NF2, RPL13A, STK3, TAOK3, TP63, TSHZ1, YAP1 (PMID 32057900)
- AKT1, BCL2, EGF, EGFR, MTOR (PMID 34824590)
- COL4A4, EFNA1, EIF4B, FGFR2 (PMID 38878560)
- LRP5, NOTCH1, PROM1 (PMID 31835579)
- CD274, MUC1 (PMID 33208183)

Evodiamine results in decreased expression of protein:
- CDH2, CTNNB1, MMP2, MMP7, MYC, PCNA, SNAI1, VIM (PMID 32425601)
- BCL2L1, CCND1, MMP9, PTGS2, VEGFA (PMID 32183146)
- BCL2, BIRC5, CCN2, YAP1 (PMID 32057900)
- EGF, EGFR, MTOR (PMID 34824590)
- ERBB2, SRC, XIAP (PMID 39334374)
- GPX4, HIF1A, MKI67 (PMID 37611839)
- CD274 (PMID 33208183)
- EIF2AK3 (PMID 34808100)

Evodiamine results in increased expression of protein:
- BAD, CDH1, GSK3B, PARP1 (PMID 32425601)
- BAX, MST1, STK3, TP53 (PMID 32057900)
- BECN1, CASP3, CASP8, PTEN (PMID 34824590)
- CCNB1 (PMID 35899176)
- DDIT3 (PMID 34808100)
- FASLG (PMID 20005289)
- SEMA3A (PMID 37611839)
- TRPV1 (PMID 38878560)

Evodiamine results in decreased phosphorylation of protein:
- MAPK1, MAPK3 (PMID 39334374)
- RELA, STAT3 (PMID 33277208)
- AKT1 (PMID 20005289)
- CDC25C (PMID 35899176)
- PIK3R1 (PMID 34824590)

Evodiamine results in increased cleavage of protein:
- CASP3, PARP1 (PMID 32183146)
- BCL2 (PMID 20005289)
- CASP9 (PMID 35899176)

Evodiamine affects the expression of mRNA:
- HES1, LEF1, SCD (PMID 31835579)

Evodiamine results in increased phosphorylation of protein:
- CDK1 (PMID 35899176)
- DNM1L (PMID 34808100)

Evodiamine results in increased expression of protein modified form:
- MAPK8, MAPK9 (PMID 23774672)

Evodiamine analog results in increased expression of mRNA:
- CYP1B1 (PMID 34955744)

Evodiamine results in decreased expression of protein alternative form:
- MUC1 (PMID 33208183)

Interactions in context:
- evodiamine inhibits the reaction [TNF protein results in increased expression of ABCB1 protein] (PMID 15710601)
- evodiamine inhibits the reaction [TGFB1 protein results in increased expression of ACTA2 protein] (PMID 28303407)
- evodiamine inhibits the reaction [TGFB1 protein results in increased phosphorylation of and results in increased activity of AKT1 protein] (PMID 28303407)
- evodiamine inhibits the reaction [TNF protein results in increased activity of AKT1 protein] (PMID 15710601)
- evodiamine results in decreased expression of and results in decreased phosphorylation of AKT1 protein (PMID 38878560)
- Wortmannin promotes the reaction [evodiamine results in decreased phosphorylation of AKT1 protein] (PMID 20005289)
- evodiamine inhibits the reaction [Dihydrotestosterone promotes the reaction [SRC protein binds to AR protein]] (PMID 34713388)
- 1,2-bis(2-aminophenoxy)ethane N,N,N',N'-tetraacetic acid acetoxymethyl ester inhibits the reaction [evodiamine results in increased expression of BAX protein] (PMID 38878560)
- 3-(4-t-butylphenyl)-N-(2,3-dihydrobenzo(b)(1,4)dioxin-6-yl)acrylamide inhibits the reaction [evodiamine results in increased expression of BAX protein] (PMID 38878560)
- XMU-MP-1 inhibits the reaction [evodiamine results in increased expression of BAX protein] (PMID 32057900)
- benzyloxycarbonylleucyl-leucyl-leucine aldehyde promotes the reaction [evodiamine results in increased cleavage of BCL2 protein] (PMID 20005289)
- evodiamine inhibits the reaction [TNF protein results in increased expression of BCL2 protein] (PMID 15710601)
- XMU-MP-1 inhibits the reaction [evodiamine results in decreased expression of BCL2 protein] (PMID 32057900)
- evodiamine inhibits the reaction [TNF protein results in increased expression of BCL2A1 protein] (PMID 15710601)
- evodiamine inhibits the reaction [TNF protein results in increased expression of BCL2L1 protein] (PMID 15710601)
- HGF protein affects the reaction [evodiamine results in decreased expression of BCL2L1 protein] (PMID 32183146)
- evodiamine inhibits the reaction [TNF protein results in increased expression of BIRC2 protein] (PMID 15710601)
- evodiamine inhibits the reaction [TNF protein results in increased expression of BIRC3 protein] (PMID 15710601)
- evodiamine inhibits the reaction [TNF protein results in increased expression of BIRC5 protein] (PMID 15710601)
- HGF protein affects the reaction [evodiamine results in decreased expression of BIRC5 protein] (PMID 32183146)
- XMU-MP-1 inhibits the reaction [evodiamine results in decreased expression of BIRC5 protein] (PMID 32057900)
- benzyloxycarbonylleucyl-leucyl-leucine aldehyde promotes the reaction [evodiamine results in increased activity of and results in increased cleavage of CASP3 protein] (PMID 20005289)
- EUK-134 inhibits the reaction [evodiamine results in increased cleavage of CASP3 protein] (PMID 34808100)
- evodiamine results in increased activity of and results in increased cleavage of CASP3 protein (PMID 20005289)
- evodiamine results in increased expression of and results in increased cleavage of CASP3 protein (PMID 32425601)
- [HGF protein co-treated with evodiamine] results in increased cleavage of CASP3 protein (PMID 32183146)
- Rotenone inhibits the reaction [evodiamine results in increased cleavage of CASP3 protein] (PMID 34808100)
- [tetramethylpyrazine co-treated with evodiamine] results in increased activity of CASP3 protein (PMID 39486648)
- XMU-MP-1 inhibits the reaction [evodiamine results in decreased expression of CCN2 protein] (PMID 32057900)
- evodiamine inhibits the reaction [TNF protein results in increased expression of CCND1 protein] (PMID 15710601)
- evodiamine inhibits the reaction [IFNG protein results in increased expression of CD274 mRNA] (PMID 33208183)
- evodiamine inhibits the reaction [Lactic Acid results in increased expression of CD274 mRNA] (PMID 37611839)
- evodiamine inhibits the reaction [Lactic Acid results in increased expression of CD274 protein] (PMID 37611839)
- evodiamine inhibits the reaction [TGFB1 protein results in decreased expression of CD34 protein] (PMID 28303407)
- evodiamine inhibits the reaction [TNF protein results in increased expression of CFLAR protein] (PMID 15710601)
- evodiamine inhibits the reaction [TNF protein results in increased activity of CHUK protein] (PMID 15710601)
- EUK-134 inhibits the reaction [evodiamine results in increased expression of DDIT3 protein] (PMID 34808100)
- Rotenone inhibits the reaction [evodiamine results in increased phosphorylation of DNM1L protein] (PMID 34808100)
- evodiamine inhibits the reaction [EGF protein results in increased expression of XIAP protein] (PMID 39334374)
- EUK-134 inhibits the reaction [evodiamine results in decreased expression of EIF2AK3 protein] (PMID 34808100)
- [evodiamine co-treated with tetramethylpyrazine] results in decreased expression of ESR2 mRNA (PMID 39486648)
- [evodiamine co-treated with tetramethylpyrazine] results in decreased expression of ESR2 protein (PMID 39486648)
- [evodiamine co-treated with tetramethylpyrazine] results in increased methylation of ESR2 promoter (PMID 39486648)
- [tetramethylpyrazine co-treated with evodiamine] inhibits the reaction [POU5F1 protein binds to ESR2 promoter] (PMID 39486648)
- 2-(2-amino-3-methoxyphenyl)-4H-1-benzopyran-4-one inhibits the reaction [evodiamine results in increased expression of FASLG protein] (PMID 20005289)
- benzyloxycarbonylleucyl-leucyl-leucine aldehyde inhibits the reaction [evodiamine results in increased expression of FASLG protein] (PMID 20005289)
- Wortmannin inhibits the reaction [evodiamine results in increased expression of FASLG protein] (PMID 20005289)
- evodiamine inhibits the reaction [Lactic Acid results in increased expression of GPX4 protein] (PMID 37611839)
- ferrostatin-1 inhibits the reaction [evodiamine results in decreased expression of GPX4 protein] (PMID 37611839)
- [tetramethylpyrazine co-treated with evodiamine] results in increased expression of H2AX protein (PMID 39486648)
- evodiamine inhibits the reaction [HGF protein results in increased phosphorylation of and affects the localization of STAT3 protein] (PMID 32183146)
- evodiamine inhibits the reaction [HGF protein results in increased phosphorylation of MET protein] (PMID 32183146)
- evodiamine inhibits the reaction [HGF protein results in increased phosphorylation of SRC protein] (PMID 32183146)
- HGF protein affects the reaction [evodiamine results in decreased expression of MMP9 protein] (PMID 32183146)
- HGF protein affects the reaction [evodiamine results in decreased expression of PTGS2 protein] (PMID 32183146)
- [HGF protein co-treated with evodiamine] results in increased cleavage of PARP1 protein (PMID 32183146)
- MET protein affects the reaction [evodiamine inhibits the reaction [HGF protein results in increased phosphorylation of SRC protein]] (PMID 32183146)
- MET protein affects the reaction [evodiamine inhibits the reaction [HGF protein results in increased phosphorylation of STAT3 protein]] (PMID 32183146)
- evodiamine inhibits the reaction [Lactic Acid results in increased expression of HIF1A protein] (PMID 37611839)
- evodiamine inhibits the reaction [TNF protein results in increased expression of ICAM1 protein] (PMID 15710601)
- evodiamine inhibits the reaction [TNF protein results in increased activity of IKBKB protein] (PMID 15710601)
- [evodiamine co-treated with tetramethylpyrazine] results in decreased expression of IL1B mRNA (PMID 39486648)
- evodiamine inhibits the reaction [IL1B protein results in increased activity of NFKB1 protein] (PMID 15710601)
- evodiamine inhibits the reaction [IL1B protein results in increased activity of RELA protein] (PMID 15710601)
- [evodiamine co-treated with tetramethylpyrazine] results in decreased expression of IL6 mRNA (PMID 39486648)
- [evodiamine co-treated with tetramethylpyrazine] results in decreased secretion of IL6 protein (PMID 39486648)
- evodiamine inhibits the reaction [IL6 protein affects the localization of STAT3 protein] (PMID 33277208)
- evodiamine inhibits the reaction [IL6 protein results in increased phosphorylation of RELA protein] (PMID 33277208)
- evodiamine inhibits the reaction [IL6 protein results in increased phosphorylation of STAT3 protein] (PMID 33277208)
- evodiamine inhibits the reaction [Dihydrotestosterone results in increased expression of KLK3 mRNA] (PMID 34713388)
- evodiamine results in increased expression of and results in increased phosphorylation of LATS1 protein (PMID 32057900)
- XMU-MP-1 inhibits the reaction [evodiamine results in increased expression of and results in increased phosphorylation of LATS1 protein] (PMID 32057900)
- XMU-MP-1 inhibits the reaction [evodiamine results in increased expression of LATS1 mRNA] (PMID 32057900)
- evodiamine inhibits the reaction [TGFB1 protein results in increased phosphorylation of and results in increased activity of MAPK1 protein] (PMID 28303407)
- evodiamine results in decreased expression of and results in decreased phosphorylation of MAPK1 protein (PMID 39334374)
- evodiamine inhibits the reaction [TGFB1 protein results in increased phosphorylation of and results in increased activity of MAPK3 protein] (PMID 28303407)
- evodiamine results in decreased expression of and results in decreased phosphorylation of MAPK3 protein (PMID 39334374)
- 1,2-bis(2-aminophenoxy)ethane N,N,N',N'-tetraacetic acid acetoxymethyl ester inhibits the reaction [evodiamine results in increased expression of MAPK8 protein modified form] (PMID 23774672)
- 1,2-bis(2-aminophenoxy)ethane N,N,N',N'-tetraacetic acid acetoxymethyl ester inhibits the reaction [evodiamine results in increased expression of MAPK9 protein modified form] (PMID 23774672)
- [evodiamine co-treated with tetramethylpyrazine] results in decreased expression of MKI67 protein (PMID 39486648)
- evodiamine inhibits the reaction [TNF protein results in increased expression of MMP9 protein] (PMID 15710601)
- XMU-MP-1 inhibits the reaction [evodiamine results in increased expression of MST1 mRNA] (PMID 32057900)
- XMU-MP-1 inhibits the reaction [evodiamine results in increased expression of MST1 protein] (PMID 32057900)
- evodiamine inhibits the reaction [TNF protein results in increased expression of MYC protein] (PMID 15710601)
- evodiamine inhibits the reaction [Hydrogen Peroxide results in increased activity of NFKB1 protein] (PMID 15710601)
- evodiamine inhibits the reaction [Okadaic Acid results in increased activity of NFKB1 protein] (PMID 15710601)
- evodiamine inhibits the reaction [Tetradecanoylphorbol Acetate results in increased activity of NFKB1 protein] (PMID 15710601)
- evodiamine inhibits the reaction [TNF protein results in increased activity of NFKB1 protein] (PMID 15710601)
- evodiamine inhibits the reaction [TNF protein results in increased activity of [NFKB1 protein binds to RELA protein]] (PMID 15710601)
- benzyloxycarbonylleucyl-leucyl-leucine aldehyde inhibits the reaction [evodiamine results in increased phosphorylation of and results in increased degradation of NFKBIA protein] (PMID 20005289)
- evodiamine inhibits the reaction [TNF protein results in increased degradation of NFKBIA protein] (PMID 15710601)
- evodiamine inhibits the reaction [TNF protein results in increased phosphorylation of NFKBIA protein] (PMID 15710601)
- evodiamine results in increased phosphorylation of and results in increased degradation of NFKBIA protein (PMID 20005289)
- Wortmannin inhibits the reaction [evodiamine results in increased phosphorylation of and results in increased degradation of NFKBIA protein] (PMID 20005289)
- EUK-134 inhibits the reaction [evodiamine results in increased cleavage of PARP1 protein] (PMID 34808100)
- evodiamine promotes the reaction [TNF protein results in increased cleavage of PARP1 protein] (PMID 15710601)
- Rotenone inhibits the reaction [evodiamine results in increased cleavage of PARP1 protein] (PMID 34808100)
- evodiamine inhibits the reaction [TGFB1 protein results in decreased expression of PECAM1 protein] (PMID 28303407)
- [evodiamine co-treated with tetramethylpyrazine] results in decreased expression of POU5F1 protein (PMID 39486648)
- [evodiamine co-treated with tetramethylpyrazine] results in decreased expression of PTGER3 mRNA (PMID 39486648)
- evodiamine inhibits the reaction [TNF protein results in increased expression of PTGS2 protein] (PMID 15710601)
- evodiamine inhibits the reaction [Hydrogen Peroxide results in increased activity of RELA protein] (PMID 15710601)
- evodiamine inhibits the reaction [Okadaic Acid results in increased activity of RELA protein] (PMID 15710601)
- evodiamine inhibits the reaction [Tetradecanoylphorbol Acetate results in increased activity of RELA protein] (PMID 15710601)
- evodiamine inhibits the reaction [TNF protein affects the localization of RELA protein] (PMID 15710601)
- evodiamine inhibits the reaction [TNF protein results in increased acetylation of RELA protein] (PMID 15710601)
- evodiamine inhibits the reaction [TNF protein results in increased activity of RELA protein] (PMID 15710601)
- evodiamine results in decreased phosphorylation of and affects the localization of RELA protein (PMID 35362542)
- evodiamine inhibits the reaction [Lactic Acid results in decreased expression of SEMA3A mRNA] (PMID 37611839)
- evodiamine inhibits the reaction [Lactic Acid results in decreased expression of SEMA3A protein] (PMID 37611839)
- ferrostatin-1 inhibits the reaction [evodiamine results in increased expression of SEMA3A protein] (PMID 37611839)
- evodiamine inhibits the reaction [TGFB1 protein results in increased phosphorylation of and results in increased activity of SMAD2 protein] (PMID 28303407)
- evodiamine inhibits the reaction [TGFB1 protein results in increased phosphorylation of and results in increased activity of SMAD3 protein] (PMID 28303407)
- evodiamine inhibits the reaction [TGFB1 protein affects the localization of SMAD4 protein] (PMID 28303407)
- evodiamine inhibits the reaction [Dihydrotestosterone results in increased phosphorylation of SRC protein] (PMID 34713388)
- XMU-MP-1 inhibits the reaction [evodiamine results in increased expression of STK3 mRNA] (PMID 32057900)
- evodiamine inhibits the reaction [TGFB1 protein results in increased expression of VIM protein] (PMID 28303407)
- [evodiamine co-treated with tetramethylpyrazine] results in decreased expression of TNF mRNA (PMID 39486648)
- [evodiamine co-treated with tetramethylpyrazine] results in decreased secretion of TNF protein (PMID 39486648)
- evodiamine inhibits the reaction [TNF protein results in increased expression of XIAP protein] (PMID 15710601)
- evodiamine binds to and results in decreased activity of TOP1 protein (PMID 26207989)
- XMU-MP-1 inhibits the reaction [evodiamine results in increased expression of TP53 protein] (PMID 32057900)
- evodiamine results in increased phosphorylation of and affects the localization of YAP1 protein (PMID 32057900)
- XMU-MP-1 inhibits the reaction [evodiamine results in decreased expression of YAP1 mRNA] (PMID 32057900)
- XMU-MP-1 inhibits the reaction [evodiamine results in decreased expression of YAP1 protein] (PMID 32057900)
- XMU-MP-1 inhibits the reaction [evodiamine results in increased phosphorylation of YAP1 protein] (PMID 32057900)

Effects on cell and tissue processes:
- evodiamine results in increased apoptotic body, in HT29 Cells, Stem Cells (PMID 31835579)
- evodiamine results in increased apoptotic body, in Colon, Cell Line, Tumor, Stem Cells (PMID 31835579)
- evodiamine results in increased apoptotic chromosome condensation, in Hep G2 Cells (PMID 32057900)
- evodiamine results in increased apoptotic chromosome condensation, in Kidney Tubules, Proximal, Cell Line, Transformed (PMID 38878560)
- EGF protein inhibits the reaction [evodiamine results in increased apoptotic process], in Nasopharynx, Cell Line, Tumor (PMID 39334374)
- EUK-134 inhibits the reaction [evodiamine results in increased apoptotic process], in Stomach, Cell Line, Tumor (PMID 34808100)
- [evodiamine co-treated with tetramethylpyrazine] results in increased apoptotic process, in Endometrium, Stromal Cells (PMID 39486648)
- evodiamine results in increased apoptotic process, in Stomach, Cell Line, Tumor (PMID 34808100, 34824590)
- evodiamine results in increased apoptotic process, in Nasopharynx, Cell Line, Tumor (PMID 39334374)
- evodiamine results in increased apoptotic process, in PC-3 Cells (PMID 32183146)
- evodiamine results in increased apoptotic process, in Prostate, Cell Line, Tumor (PMID 32183146, 35899176)
- evodiamine results in increased apoptotic process, in Hepatocytes, Cell Line, Tumor (PMID 32057900)
- evodiamine results in increased apoptotic process, in Hep G2 Cells (PMID 32057900)
- evodiamine results in increased apoptotic process, in Lung, Cell Line, Tumor (PMID 33208183)
- evodiamine results in increased apoptotic process, in Bone and Bones, Cell Line, Tumor (PMID 32425601)
- evodiamine results in increased apoptotic process, in Kidney Tubules, Proximal, Cell Line, Transformed (PMID 38878560)
- [HGF protein co-treated with evodiamine] results in increased apoptotic process, in PC-3 Cells (PMID 32183146)
- [HGF protein co-treated with evodiamine] results in increased apoptotic process, in Prostate, Cell Line, Tumor (PMID 32183146)
- MUC1 protein alternative form affects the reaction [evodiamine results in increased apoptotic process], in Lung, Cell Line, Tumor (PMID 33208183)
- Rotenone inhibits the reaction [evodiamine results in increased apoptotic process], in Stomach, Cell Line, Tumor (PMID 34808100)
- XMU-MP-1 inhibits the reaction [evodiamine results in increased apoptotic process], in Hepatocytes, Cell Line, Tumor (PMID 32057900)
- XMU-MP-1 inhibits the reaction [evodiamine results in increased apoptotic process], in Hep G2 Cells (PMID 32057900)
- [evodiamine co-treated with tetramethylpyrazine] affects ATP metabolic process, in Endometrium, Stromal Cells, Intracellular Space (PMID 39486648)
- [[evodiamine co-treated with tetramethylpyrazine] affects ATP metabolic process] which results in decreased abundance of Adenosine Triphosphate, in Endometrium, Stromal Cells, Intracellular Space (PMID 39486648)
- evodiamine inhibits the reaction [Dihydrotestosterone results in increased cell chemotaxis], in Prostate, Cell Line, Tumor (PMID 34713388)
- evodiamine results in decreased cell chemotaxis, in Bone and Bones, Cell Line, Tumor (PMID 32425601)
